Regulon: Cobalamin regulon
Species: Oceanicola granulosus HTCC2516
Database: RegPrecise 3
Biological process: Cobalamin biosynthesis
Effector: Adenosylcobalamin
Regulator family: RF00174
Regulog: Cobalamin - Rhodobacterales
Regulator type: RNA regulatory element
Size: 2 genes in 1 operons
Method: comparative genomics reconstruction; positions are relative to the first gene's start codon

Regulated operons:
- hupE-cobW. Element: CACAAAGATCCCCGC... at -305 (score 109). Genes: hupE (OG2516_10826): HupE-UreJ family cobalt transporter; cobW (OG2516_10831): CobW GTPase involved in cobalt insertion for B12 biosynthesis.
